Arid1a (MGI:MGI:1935147)
Organism: Mus musculus
Type: Gene Ontology causal activity model

Annotated activities:
- Arid1a has ATP-dependent chromatin remodeler activity [PMID 23129809]
- Arid1a has DNA binding [GO_REF:0000008]
- Arid1a acts causally upstream of or within embryo implantation [PMID 18448678]
- Arid1a acts causally upstream of or within cardiac chamber development (results in development of heart) [PMID 23129809]
- Arid1a acts causally upstream of or within negative regulation of transcription by RNA polymerase II (input Thbs1) [PMID 23129809]
- Arid1a acts causally upstream of or within placenta blood vessel development (results in development of extraembryonic component) [PMID 23129809]
- Arid1a acts causally upstream of or within chromatin organization [PMID 11318604]
- Arid1a acts causally upstream of or within negative regulation of transcription by RNA polymerase II (occurs in cardiac muscle cell) [PMID 24335282]
- Arid1a acts causally upstream of or within forebrain development (results in development of future forebrain) [PMID 23129809]
- Arid1a acts causally upstream of or within gastrulation [PMID 18448678]
- Arid1a acts causally upstream of or within chromatin remodeling [PMID 18448678]
- Arid1a acts causally upstream of or within optic cup formation involved in camera-type eye development [PMID 23129809]
- Arid1a acts causally upstream of or within cardiac muscle cell differentiation [PMID 24335282]
- Arid1a acts causally upstream of or within formation of primary germ layer [PMID 18448678]
- Arid1a acts causally upstream of or within stem cell population maintenance [PMID 18448678]
- Arid1a acts causally upstream of or within neural tube closure [PMID 23129809]
- Arid1a has protein binding; input Smarcb1; occurs in embryo [PMID 16287714]
- Arid1a has protein binding; input Chd4 [PMID 24335282]
- Arid1a has protein binding; input Smarcc1; occurs in embryo [PMID 16287714]
- Arid1a has protein binding; input Smarce1; occurs in embryo [PMID 16287714]
- Arid1a has protein binding; input Smarca4; occurs in embryo [PMID 16287714]
- Arid1a has protein binding; input Dnmt1 [PMID 24335282]
- Arid1a has protein binding; input Hdac1 [PMID 24335282]
Other statements:
- Arid1a (contributes to nucleosome binding) [PMID 23129809]
- Arid1a (located in chromatin) [PMID 23129809]
- Arid1a (part of SWI/SNF complex (part of embryo)) [PMID 16287714]
- Arid1a (part of SWI/SNF complex) [PMID 11318604]
- Arid1a (part of SWI/SNF superfamily-type complex (part of fibroblast)) [PMID 23129809]
- Arid1a (part of SWI/SNF superfamily-type complex (part of heart)) [PMID 24335282]
- Arid1a (part of SWI/SNF superfamily-type complex) [PMID 12368262]